sacubitril and valsartan sodium hydrate drug combination
Macaca fascicularis, Comparative Toxicogenomics Database, MeSH C549068

Sacubitril and valsartan sodium hydrate drug combination results in decreased degradation of protein modified form:
- APP (PMID 28315356)

Sacubitril and valsartan sodium hydrate drug combination results in decreased activity of protein:
- MME (PMID 28315356)
